# Lipopolysaccharide export system protein lptA (lptA, b3200, UniProt P0ADV1)

Organism: Escherichia coli K-12 MG1655
Location: Periplasm
General function: Involved in lipopolysaccharide binding
Specific function: Required for the translocation of lipopolysaccharide (LPS) from the inner membrane to the outer membrane. May act as a chaperone that facilitates LPS transfer across the aquaeous environment of the periplasm. Interacts specifically with the lipid A domain of LPS

## Reactions
Adenosine triphosphate + Water + (enterobacterial common antigen)x4 core oligosaccharide lipid A => ADP + Hydrogen ion + Phosphate + (enterobacterial common antigen)x4 core oligosaccharide lipid A
Adenosine triphosphate + Water + (O16 antigen)x4 core oligosaccharide lipid A => ADP + Hydrogen ion + Phosphate + (O16 antigen)x4 core oligosaccharide lipid A
Adenosine triphosphate + Water + cold adapted KDO(2)-lipid (A) => ADP + Hydrogen ion + Phosphate + cold adapted KDO(2)-lipid (A)
Adenosine triphosphate + Water + core oligosaccharide lipid A => ADP + Hydrogen ion + Phosphate + core oligosaccharide lipid A
Adenosine triphosphate + Water + core oligosaccharide lipid A diphosphate => ADP + Hydrogen ion + Phosphate + core oligosaccharide lipid A diphosphate
Adenosine triphosphate + core oligosaccharide lipid A + Water => ADP + Hydrogen ion + Phosphate + core oligosaccharide lipid A

## Pathways
Lipopolysaccharide biosynthesis (ec00540)

## Metabolites
4-Amino-4-deoxy-L-arabinose modified core oligosaccharide lipid A; Adenosine triphosphate; ADP; Hydrogen ion; KDO(2)-lipid IV(A); KDO2-Lipid A; Phosphate; Phosphoethanolamine KDO(2)-lipid (A); Water

## Gene Ontology
Component: cell part; periplasmic space
Function: binding; lipopolysaccharide binding
Process: carbohydrate transport; establishment of localization; lipopolysaccharide transport; polysaccharide transport; transport

## References
PMID 9278503, PMID 16738553, PMID 9298646, PMID 7876255, PMID 17056748, PMID 18424520, PMID 18534617, PMID 18480051